Organism: Homo sapiens
EC: 2.7.11.25
Location: Nucleus; Cytoplasm
General function: Involved in protein kinase activity
Specific function: Stress-activated component of a protein kinase signal transduction cascade. Regulates the JNK and p38 pathways. Pro- apoptotic. Role in regulation of S and G2 cell cycle checkpoint by direct phosphorylation of CHEK2. Isoform 1, but not isoform 2, causes cell shrinkage and disruption of actin stress fibers. Isoform 1 may have role in neoplastic cell transformation and cancer development. Isoform 1, but not isoform 2, phosphorylates histone H3 at 'Ser-28'
Domains: SAM_1 (PF00536), Pkinase_Tyr (PF07714)

## Associated metabolites
Magnesium; Adenosine triphosphate; ADP

## Gene Ontology
Function: atp binding; protein serine/threonine kinase activity; protein kinase activity; adenyl ribonucleotide binding; adenyl nucleotide binding; purine nucleoside binding; nucleoside binding; kinase activity; transferase activity, transferring phosphorus-containing groups; transferase activity; catalytic activity; binding
Process: cellular metabolic process; phosphorus metabolic process; phosphate metabolic process; phosphorylation; metabolic process; protein amino acid phosphorylation

## References
PMID 14702039, PMID 15815621, PMID 15489334, PMID 18669648, PMID 19690332, PMID 18691976, PMID 19369195, PMID 18187866, PMID 19413330, PMID 16964243, PMID 18220336, PMID 17344846, PMID 17192257, PMID 15342622, PMID 10924358, PMID 11042189, PMID 11549352, PMID 11836244, PMID 12535642, PMID 12761180, PMID 15172994, PMID 15684425

Protein: Mitogen-activated protein kinase kinase kinase MLT (gene MLTK, UniProt Q9NYL2, HMDBP08759); also called HCCS-4, Human cervical cancer suppressor gene 4 protein, Leucine zipper- and sterile alpha motif-containing kinase, MLK-like mitogen-activated protein triple kinase, MLK-related kinase, MRK, Mixed lineage kinase-related kinase, Sterile alpha motif- and leucine zipper-containing kinase AZK